MNXR179543: RXN-8752

Reaction: urate = 6,8-dihydroxypurine
Not balanced or not checked.
Compounds:
- urate (MNXM1105965; chebi:17775), C5H4N4O3, charge 0, SMILES O=C1NC(=O)C2=C(N1)NC(=O)N2
- 6,8-dihydroxypurine (MNXM740538; chebi:165832), C5H4N4O2, charge 0, SMILES O=C1NC2=C(N1)C(=O)NC=N2

The same reaction in each source database:
- ModelSEED rxn30969 (RXN-8752; reac_1124): 6,8-dihydroxypurine = Urate
